Organism: Bos taurus
Source: PhosphoSitePlus regulatory sites

Modified sites with a known effect (1):
- Y457 phosphorylation: AVDGKEIyNTIRRKT | function: molecular association, regulation | protein binding: DOK1 (induced) | PMID 7503985

Protein: RASA1 (RAS p21 protein activator 1)
Protein type: GAP; GAP, Ras; Motility/polarity/chemotaxis; Oncoprotein
UniProt: P09851
